A KEGG ortholog group

## Pathways
  Lipopolysaccharide biosynthesis (map00540)
  Metabolic pathways (map01100)

## Functional classification
  KEGG Orthology (KO) > Brite Hierarchies > Protein families: metabolism > Lipopolysaccharide biosynthesis proteins
  Enzymes > 2. Transferases > 2.4  Glycosyltransferases > 2.4.99  Transferring other glycosyl groups > 2.4.99.26  this ortholog
  Lipopolysaccharide biosynthesis proteins > Core region

This ortholog is O-antigen ligase.
KEGG ortholog K02847
Symbol: waaL, rfaL
EC: 2.4.99.26

## Genes in model organisms
  Escherichia coli K-12 MG1655: waaL

## Cross-references
  COG: COG3307
  GO: 0008754
  TC: 9.B.67.5 9.B.67.4

## References
  MacLachlan PR et al. Cloning, characterization, and DNA sequence of the rfaLK region for lipopolysaccharide synthesis in Salmonella typhimurium LT2. J Bacteriol 173:7151-63 (1991) PMID:1657881
  Klena JD et al. Comparison of lipopolysaccharide biosynthesis genes rfaK, rfaL, rfaY, and rfaZ of Escherichia coli K-12 and Salmonella typhimurium. J Bacteriol 174:4746-52 (1992) PMID:1624462
  Nesper J et al. Comparative and genetic analyses of the putative Vibrio cholerae lipopolysaccharide core oligosaccharide biosynthesis (wav) gene cluster. Infect Immun 70:2419-33 (2002) doi:10.1128/IAI.70.5.2419-2433.2002
